Equation: a 2'-deoxyribonucleoside 5'-phosphate + ATP = a 2'-deoxyribonucleoside 5'-diphosphate + ADP
Participants:
- a 2'-deoxyribonucleoside 5'-phosphate [2'-deoxynucleoside 5'-monophosphate(2−)]: CHEBI:65317; formula C5H8O6PR, charge -2; SMILES *[C@H]1C[C@H](O)[C@@H](COP(=O)([O-])[O-])O1
- ATP [ATP(4−)]: CHEBI:30616; formula C10H12N5O13P3, charge -4; SMILES Nc1ncnc2c1ncn2[C@@H]1O[C@H](COP(=O)([O-])OP(=O)([O-])OP(=O)([O-])[O-])[C@@H](O)[C@H]1O
- a 2'-deoxyribonucleoside 5'-diphosphate [2'-deoxyribonucleoside 5'-diphosphate(3−)]: CHEBI:73316; formula C5H8O9P2R, charge -3; SMILES *[C@H]1C[C@H](O)[C@@H](COP(=O)([O-])OP(=O)([O-])[O-])O1
- ADP [ADP(3−)]: CHEBI:456216; formula C10H12N5O10P2, charge -3; SMILES Nc1ncnc2c1ncn2[C@@H]1O[C@H](COP(=O)([O-])OP(=O)([O-])[O-])[C@@H](O)[C@H]1O
Reaction SMILES (left to right): *[C@H]1C[C@H](O)[C@@H](COP(=O)([O-])[O-])O1.NC1=NC=NC2=C1N=CN2[C@@H]1O[C@H](COP(=O)([O-])OP(=O)([O-])OP(=O)([O-])[O-])[C@@H](O)[C@H]1O>>*[C@H]1C[C@H](O)[C@@H](COP(=O)([O-])OP(=O)([O-])[O-])O1.NC1=NC=NC2=C1N=CN2[C@@H]1O[C@H](COP(=O)([O-])OP(=O)([O-])[O-])[C@@H](O)[C@H]1O
Status: approved, chemically balanced.
General form of 6 reaction(s):
- dGMP + ATP = dGDP + ADP (RHEA:12697)
- dTMP + ATP = dTDP + ADP (RHEA:13517)
- dAMP + ATP = dADP + ADP (RHEA:23100)
- dCMP + ATP = dCDP + ADP (RHEA:25094)
- dUMP + ATP = dUDP + ADP (RHEA:30655)
- 5-hydroxymethyl-dCMP + ATP = 5-hydroxymethyl-dCDP + ADP (RHEA:62120)

Enzymes curated in Swiss-Prot (2 proteins, 2 organisms):
- Escherichia phage T5 (Enterobacteria phage T5): dnk (Q6QGP4; physiological direction left-to-right; experimental; PMID:12597877, PMID:14711503, PMID:25696930)
- Acanthamoeba polyphaga mimivirus (APMV): MIMI_R512 (Q5UQ70)

Literature: PMID:5338507, PMID:14711503, PMID:23416111, PMID:8670851, PMID:14253449

Enzyme classification: EC 2.7.4.13, (deoxy)nucleoside-phosphate kinase
Gene Ontology function: GO:0047507 deoxynucleoside phosphate kinase activity, ATP as phosphate donor
Cross-references: MetaCyc DEOXYNUCLEOSIDE-PHOSPHATE-KINASE-RXN; KEGG R04267
Rhea entry RHEA:11216.
